Model of how glucocorticoids could modulate adipocyte cell fate and differentiation at multiple stages in the pathway
Glucocorticoids Influence on Mesenchymal Stem Cells and Implications for Metabolic Disease. Brian J. Feldman. Pediatr Res. ;65(2):249-251. PMC2716735, F1

Model of how glucocorticoids could modulate adipocyte cell fate and differentiation at multiple stages in the pathway. Myostatin (mstn) induces the formation small adipocytes (M-adipocytes) with low levels of lipid and favorable metabolic profile. Dexamethasone induces the formation of larger adipocytes with more lipid (D-adipocytes) that confers unfavorable effects on metabolism.

Text mining of the figure suggests these Homo sapiens genes: CD36, BAD, MSTN
